ModelSEED biochemistry: compounds

3-methylhistamine (cpd48191): formula C6H13N3, charge 2, mass 126.181; SMILES Cn1c[nH+]cc1CC[NH3+]; InChIKey CPAGZVLINCPJEH-UHFFFAOYSA-P; synonyms 2-(1-methyl-1H-imidazol-5-yl)ethan-1-amine; MetaCyc CPD-25867
eoxin E4 (cpd48192): formula C23H36NO5S, charge -1, mass 439.609; SMILES CCCCC[C@H](O)[C@@H](/C=C/C=C/C=C\C/C=C\CCCC(=O)[O-])SC[C@H]([NH3+])C(=O)[O-]; InChIKey JLJNENVYAVKECZ-HRXVJLLUSA-M; synonyms 14,15-LTE4; 14,15-leukotriene E4; 15S-hydroxy,14R-(S-cysteinyl)-5Z,8Z,10E,12E-eicosatetraenoate; 15S-hydroxy-14R-(S-cysteinyl)-5Z,8Z,10E,12E-eicosatetraenoate; EXE4; S-[(6S,7R,8E,10E,12Z,15Z)-19-carboxy-6-hydroxynonadeca-8,10,12,15-tetraen-7-yl]-L-cysteine; MetaCyc CPD-24725; reaction: L-Cysteine + 15(S)-HPETE => H2O + eoxin E4 (rxn59949)
12,18-DiHEPE (cpd48193): formula C20H29O4, charge -1, mass 333.447; SMILES CCC(O)/C=C/C=C\CC(O)/C=C/C=C\C/C=C\CCCC(=O)[O-]; InChIKey HIFJAIFWUBZVMA-CJNYYIDWSA-M; synonyms (5Z,8Z,10E,14Z,16E)-12,18-dihydroxyicosa-5,8,10,14,16-pentaenoate; MetaCyc CPD-24681
11,18-DiHEPE (cpd48194): formula C20H29O4, charge -1, mass 333.447; SMILES CCC(O)/C=C/C=C\C=C\C(O)C/C=C\C/C=C\CCCC(=O)[O-]; InChIKey RWHZIKMTLJOOEH-UGKOSZQGSA-M; synonyms (5Z,8Z,12E,14Z,16E)-11,18-dihydroxyicosa-5,8,12,14,16-pentaenoate; MetaCyc CPD-24680
8,18-DiHEPE (cpd48195): formula C20H29O4, charge -1, mass 333.447; SMILES CCC(O)/C=C/C=C\C/C=C\C=C\C(O)C/C=C\CCCC(=O)[O-]; InChIKey XFYXZNAYFJZWSH-WHXLDRDUSA-M; synonyms (5Z,9E,11Z,14Z,16E)-8,18-dihydroxyicosa-5,9,11,14,16-pentaenoate; MetaCyc CPD-24679
leukotriene B5 (cpd48196): formula C20H29O4, charge -1, mass 333.447; SMILES CC/C=C\C/C=C\C[C@@H](O)/C=C/C=C/C=C\[C@@H](O)CCCC(=O)[O-]; InChIKey BISQPGCQOHLHQK-HDNPQISLSA-M; synonyms (5S,12R)-dihydroxy-(6Z,8E,10E,14Z)-eicosapentaenoate; (5S,6Z,8E,10E,12R,14Z,17Z)-5,12-dihydroxyicosa-6,8,10,14,17-pentaenoate; 5,12-DiHEPE; LTB5; MetaCyc CPD-24677; reaction: O2 + Eicosapentaenoic acid => leukotriene B5 (rxn57292)
(5S,7E,9E,11Z,13E,15S)-5,15-dihydroxyicosa-7,9,11,13-tetraenoate (cpd48199): formula C20H31O4, charge -1, mass 335.462; SMILES CCCCC[C@H](O)/C=C/C=C\C=C\C=C\C[C@@H](O)CCCC(=O)[O-]; InChIKey ZIGHCKCAANLNAL-CAALDXCPSA-M; MetaCyc CPD-22258
lipoxin A5 (cpd48201): formula C20H29O5, charge -1, mass 349.446; SMILES CC/C=C\C[C@H](O)/C=C\C=C/C=C/C=C/[C@H](O)[C@@H](O)CCCC(=O)[O-]; InChIKey ZZMKOZNTEJVKRY-MCPYMSAWSA-M; synonyms (5S,6S,7E,9E,11Z,13Z,15S,17Z)-5,6,15-trihydroxyicosa-7,9,11,13,17-pentaenoate; MetaCyc CPD-24727
resolvin D5 (cpd48203): formula C22H31O4, charge -1, mass 359.484; SMILES CC/C=C\C[C@H](O)/C=C/C=C\C/C=C\C=C\[C@@H](O)/C=C\CCCC(=O)[O-]; InChIKey JBRPFYYLEQERPG-XTIXYJHRSA-M; synonyms (5Z,7S,8E,10Z,13Z,15Z,17S,19Z)-7,17-dihydroxydocosa-5,8,10,13,15,19-hexaenoate; (5Z,7S,8E,10Z,13Z,15Z,17S,19Z)-7,17-dihydroxydocosahexaenoate; (7S,17S)-diHDHA; 7,17-diHp-DPAn-3; RvD5; MetaCyc CPD-24729; reaction: H2O + resolvin D5 => 2 GSH + (7S,17S)-HHpDHA (rxn58530)
7(S),14(S)-diHDoHE (cpd48204): formula C22H31O4, charge -1, mass 359.484; SMILES CC/C=C\C/C=C\C[C@H](O)/C=C\C=C\C=C\[C@@H](O)C/C=C\CCC(=O)[O-]; InChIKey HLHYXXBCQOUTGK-NVFVPEJPSA-M; synonyms (4Z,7S,8E,10E,12Z,14S,16Z,19Z)-7,14-dihydroxydocosa-4,8,10,12,16,19-hexaenoate; (4Z,7S,8E,10E,12Z,14S,16Z,19Z)-7,14-dihydroxydocosahexaenoate; (7S)-MaR1; (7S)-maresin 1; (7S,14S)-dihydroxy-(4Z,8E,10E,12Z,16Z,19Z)-docosahexaenoate; 7(S),14(S)-diHDHA; 7(S),14(S)-dihydroxydocosahexaenoate; 7-epi-MaR1; MetaCyc CPD-24701
14(S),21(R)-diHDoHE (cpd48205): formula C22H31O4, charge -1, mass 359.484; SMILES C[C@@H](O)/C=C\C/C=C\C[C@H](O)/C=C/C=C\C/C=C\C/C=C\CCC(=O)[O-]; InChIKey FRJZMMUVPROLHN-KZPAZRNKSA-M; synonyms (14S,21R)-dihydroxy-(4Z,7Z,10Z,12E,16Z,19Z)-docosahexaenoate; (4Z,7Z,10Z,12E,14S,16Z,19Z,21R)-14,21-dihydroxydocosa-4,7,10,12,16,19-hexaenoate; 14(S),21(R)-diHDHA; 14(S),21(R)-dihydroxydocosahexaenate; MetaCyc CPD-24698; reaction: O2 + Reduced flavin + (14S)-HDoHE <=> H2O + H+ + Flavin + 14(S),21(R)-diHDoHE (rxn57759)
14(R),21(R)-diHDoHE (cpd48206): formula C22H31O4, charge -1, mass 359.484; SMILES C[C@@H](O)/C=C\C/C=C\C[C@@H](O)/C=C/C=C\C/C=C\C/C=C\CCC(=O)[O-]; InChIKey FRJZMMUVPROLHN-PXDZPDTHSA-M; synonyms (14R,21R)-dihydroxy-(4Z,7Z,10Z,12E,16Z,19Z)-docosahexaenoate; (4Z,7Z,10Z,12E,14R,16Z,19Z,21R)-14,21-dihydroxydocosa-4,7,10,12,16,19-hexaenoate; 14(R),21(R)-diHDHA; 14(R),21(R)-dihydroxydocosahexaenate; MetaCyc CPD-24695
protectin DX (cpd48207): formula C22H31O4, charge -1, mass 359.484; SMILES CC/C=C\C[C@H](O)/C=C/C=C\C=C\[C@@H](O)C/C=C\C/C=C\CCC(=O)[O-]; InChIKey CRDZYJSQHCXHEG-XLBFCUQGSA-M; synonyms (4Z,7Z,10S,11E,13Z,15E,17S,19Z)-10,17-dihydroxydocosa-4,7,11,13,15,19-hexaenoate; (4Z,7Z,10S,11E,13Z,15E,17S,19Z)-10,17-dihydroxydocosahexaenoate; 10(S),17(S)-DiHDHA; 10(S),17(S)-diHDoHE; 10S,17S-dihydroxy-4Z,7Z,11E,13Z,15E,19Z-docosahexaenoate; PDX; MetaCyc CPD-24692; reaction: 2 H2O + protectin DX => 4 GSH + (10S,17S)-diHpDHA (rxn60509)
13(S),14(S)-diHDoHE (cpd48208): formula C22H31O4, charge -1, mass 359.484; SMILES CC/C=C\C/C=C\C[C@H](O)[C@@H](O)/C=C/C=C/C=C\C/C=C\CCC(=O)[O-]; InChIKey ALWYOLKNLLFCAY-WGHUZSCTSA-M; synonyms (13S,14S)-dihydroxy-(4Z,7Z,9E,11E,16Z,19Z)-docosahexaenoate; 13(S),14(S)-diHDHA; 13(S),14(S)-dihydroxydocosahexaenate; MetaCyc CPD-25496
10(R),17(R)-diHDoHE (cpd48209): formula C22H31O4, charge -1, mass 359.484; SMILES CC/C=C\C[C@@H](O)/C=C\C=C\C=C\[C@H](O)C/C=C\C/C=C\CCC(=O)[O-]; InChIKey CRDZYJSQHCXHEG-HBMALMRFSA-M; synonyms (4Z,7Z,10R,11E,13E,15Z,17R,19Z)-10,17-dihydroxydocosa-4,7,11,13,15,19-hexaenoate; 10(R),17(R)-DiHDHA; 17-epi-PD1; AT-(NPD1/PD1); AT-NPD1; AT-PD1; aspirin-triggered neuroprotectin D1; aspirin-triggered protectin D1; MetaCyc CPD-24702
14(S),21(S)-diHDoHE (cpd48210): formula C22H31O4, charge -1, mass 359.484; SMILES C[C@H](O)/C=C\C/C=C\C[C@H](O)/C=C/C=C\C/C=C\C/C=C\CCC(=O)[O-]; InChIKey FRJZMMUVPROLHN-PPFGPZQYSA-M; synonyms (14S,21S)-dihydroxy-(4Z,7Z,10Z,12E,16Z,19Z)-docosahexaenoate; (4Z,7Z,10Z,12E,14S,16Z,19Z,21S)-14,21-dihydroxydocosa-4,7,10,12,16,19-hexaenoate; (4Z,7Z,10Z,12E,14S,16Z,19Z,21S)-dihydroxydocosahexaenoate; 14(S),21(S)-diHDHA; 14(S),21(S)-dihydroxydocosahexaenate; MetaCyc CPD-24699
14(R),21(S)-diHDoHE (cpd48211): formula C22H31O4, charge -1, mass 359.484; SMILES C[C@H](O)/C=C\C/C=C\C[C@@H](O)/C=C/C=C\C/C=C\C/C=C\CCC(=O)[O-]; InChIKey FRJZMMUVPROLHN-XEGNPPHTSA-M; synonyms (14R,21S)-dihydroxy-(4Z,7Z,10Z,12E,16Z,19Z)-docosahexaenoate; (4Z,7Z,10Z,12E,14R,16Z,19Z,21S)-14,21-dihydroxydocosa-4,7,10,12,16,19-hexaenoate; 14(R),21(S)-diHDHA; 14(R),21(S)-dihydroxydocosahexaenate; MetaCyc CPD-24696
10-epi-protectin D1 (cpd48212): formula C22H31O4, charge -1, mass 359.484; SMILES CC/C=C\C[C@H](O)/C=C\C=C\C=C\[C@@H](O)C/C=C\C/C=C\CCC(=O)[O-]; InChIKey CRDZYJSQHCXHEG-ZVWIYTGYSA-M; synonyms (4Z,7Z,10S,11E,13E,15Z,17S,19Z)-10,17-dihydroxydocosahexaenoate; 10(S),17(S)-dihydroxydocosa-4Z,7Z,11E,13E,15Z,19Z-hexaenoate; 10-epi-PD1; MetaCyc CPD-25499
protectin D1 (cpd48213): formula C22H31O4, charge -1, mass 359.484; SMILES CC/C=C\C[C@H](O)/C=C\C=C\C=C\[C@H](O)C/C=C\C/C=C\CCC(=O)[O-]; InChIKey CRDZYJSQHCXHEG-SFVBTVKNSA-M; synonyms (4Z,7Z,10R,11E,13E,15Z,17S,19Z)-10,17-dihydroxydocosa-4,7,11,13,15,19-hexaenoate; (4Z,7Z,10R,11E,13E,15Z,17S,19Z)-10,17-dihydroxydocosahexaenoate; (N)PD1; (neuro)protectin D1; 10(R),17(S)-DiHDHA; 10(R),17(S)-diHDoHE; 10(R),17(S)-dihydroxydocosa-4Z,7Z,11E,13E,15Z,19Z-hexaenoate; 10,17-DT; MetaCyc CPD-24703; reaction: H2O + (16S,17S)-epoxy-protectin <=> protectin D1 (rxn57097)
beta-D-GlcNAc-(1->4)-MurNAc-L-Ala-gamma-D-Glu-L-Lys-D-Ala-D-Ala (cpd48214): formula C39H64N8O23P, charge -3, mass 1043.948; SMILES CC(=O)N[C@H]1[C@H](O[C@H]2[C@H](O[C@H](C)C(=O)N[C@@H](C)C(=O)N[C@H](CCC(=O)N[C@@H](CCCC[NH3+])C(=O)N[C@H](C)C(=O)N[C@H](C)C(=O)[O-])C(=O)[O-])[C@@H](NC(C)=O)[C@@H](OP(=O)([O-])[O-])O[C@@H]2CO)O[C@H](CO)[C@@H](O)[C@@H]1O; InChIKey ZJONAJAXKPUPPZ-SGOYIRSVSA-K; synonyms GlcNAc-MurNAc-pentapeptide; MetaCyc CPD-23878
maresin 1 (cpd48215): formula C22H31O4, charge -1, mass 359.484; SMILES CC/C=C\C/C=C\C[C@H](O)/C=C\C=C\C=C\[C@H](O)C/C=C\CCC(=O)[O-]; InChIKey HLHYXXBCQOUTGK-FHCQLJOMSA-M; synonyms (4Z,7R,8E,10E,12Z,14S,16Z,19Z)-7,14-dihydroxydocosa-4,8,10,12,16,19-hexaenoate; (4Z,7R,8E,10E,12Z,14S,16Z,19Z)-7,14-dihydroxydocosahexaenoate; (7R,14S)-dihydroxy-(4Z,8E,10E,12Z,16Z,19Z)-docosahexaenoate; 7(R),14(S)-diHDHA; 7(R),14(S)-diHDoHE; 7(R),14(S)-dihydroxydocosahexaenoate; MaR1; MetaCyc CPD-24700; reaction: H2O + (13S,14S)-epoxy-(4Z,7Z,9E,11E,16Z,19Z)-docosahexaenoate <=> maresin 1 (rxn57254)
maresin-L1 (cpd48217): formula C22H31O4, charge -1, mass 359.484; SMILES O=C([O-])CC/C=C\C/C=C\C/C=C\C=C\[C@@H](O)C/C=C\C/C=C\CCO; InChIKey OIAXNIJCPGIEPH-KBAXPYDNSA-M; synonyms (14S,22)-dihydroxy-(4Z,7Z,10Z,12E,16Z,19Z)-docosahexaenoate; (4Z,7Z,10Z,12E,14S,16Z,19Z)-14,22-dihydroxydocosa-4,7,10,12,16,19-hexaenoate; (4Z,7Z,10Z,12E,14S,16Z,19Z)-14,22-dihydroxydocosahexaenoate; 14(S),22-diHDHA; 14(S),22-diHDoHE; 14(S),22-dihydroxydocosahexaenoate; MaR-L1; MetaCyc CPD-24697
maresin-L2 (cpd48218): formula C22H31O4, charge -1, mass 359.484; SMILES O=C([O-])CC/C=C\C/C=C\C/C=C\C=C\[C@H](O)C/C=C\C/C=C\CCO; InChIKey OIAXNIJCPGIEPH-LSBIKEGXSA-M; synonyms (14R,22)-dihydroxy-(4Z,7Z,10Z,12E,16Z,19Z)-docosahexaenoate; (4Z,7Z,10Z,12E,14R,16Z,19Z)-14,22-dihydroxydocosa-4,7,10,12,16,19-hexaenoate; (4Z,7Z,10Z,12E,14R,16Z,19Z)-14,22-dihydroxydocosahexaenoate; 14(R),22-diHDHA; 14(R),22-diHDoHE; 14(R),22-dihydroxydocosahexaenoate; MaR-L2; MetaCyc CPD-24694
N-acetyl-D-serine (cpd48219): formula C5H8NO4, charge -1, mass 146.122; SMILES CC(=O)N[C@H](CO)C(=O)[O-]; InChIKey JJIHLJJYMXLCOY-SCSAIBSYSA-M; MetaCyc CPD-22836
(3R)-3-hydroxynonanoate (cpd48220): formula C9H17O3, charge -1, mass 173.231; SMILES CCCCCC[C@@H](O)CC(=O)[O-]; InChIKey XBUXARJOYUQNTC-MRVPVSSYSA-M; MetaCyc CPD-22672
7(8)-EpDPE (cpd48221): formula C22H31O3, charge -1, mass 343.485; SMILES CC/C=C\C/C=C\C/C=C\C/C=C\CC1OC1C/C=C\CCC(=O)[O-]; InChIKey OHYKIJBTVXMLKX-MPQBXPHNSA-M; synonyms (+/-)7(8)-EpDPA; (+/-)7(8)-EpDPE; 7(8)-EpDPA; 7(8)-EpDoPE; 7(8)-epoxy-(4Z,10Z,13Z,16Z,19Z)-docosapentaenoate; 7(8)-epoxy-4Z,10Z,13Z,16Z,19Z-docosapentaenoate; MetaCyc CPD-24688
methyl 3-hydroxymyristate (cpd48222): formula C15H30O3, charge 0, mass 258.4; SMILES CCCCCCCCCCCC(O)CC(=O)OC; InChIKey UOZZAMWODZQSOA-UHFFFAOYSA-N; synonyms 3-OH-MAME; methyl 3-hydroxytetradecanoate; MetaCyc CPD-24409
4(5)-EpDPE (cpd48223): formula C22H31O3, charge -1, mass 343.485; SMILES CC/C=C\C/C=C\C/C=C\C/C=C\C/C=C\CC1OC1CCC(=O)[O-]; InChIKey AOGOYVLLUIASTK-JLNKQSITSA-M; synonyms (+/-)4(5)-EpDPA; (+/-)4(5)-EpDPE; 4(5)-EpDPA; 4(5)-EpDoPE; 4(5)-epoxy-(7Z,10Z,13Z,16Z,19Z)-docosapentaenoate; 4(5)-epoxy-7Z,10Z,13Z,16Z,19Z-docosapentaenoate; MetaCyc CPD-24689
3-hydroxy-2-methylbutanoate (cpd48224): formula C5H9O3, charge -1, mass 117.124; SMILES CC(O)C(C)C(=O)[O-]; InChIKey VEXDRERIMPLZLU-UHFFFAOYSA-M; synonyms 2-methyl-3-hydroxybutanoate; 2-methyl-3-hydroxybutyrate; 3-hydroxy-2-methylbutyrate; MetaCyc CPD-25844
monactin (cpd48225): formula C41H66O12, charge 0, mass 750.965; SMILES CC[C@@H]1C[C@H]2CC[C@H](O2)[C@H](C)C(=O)O[C@@H](C)C[C@@H]2CC[C@@H](O2)[C@@H](C)C(=O)O[C@H](C)C[C@H]2CC[C@H](O2)[C@H](C)C(=O)O[C@@H](C)C[C@@H]2CC[C@@H](O2)[C@@H](C)C(=O)O1; InChIKey YPUPRVWRYDPGCW-IDBRQATOSA-N; MetaCyc CPD-25713
(3R)-3-hydroxy-15-methylhexanoate (cpd48226): formula C17H33O3, charge -1, mass 285.446; SMILES CC(C)CCCCCCCCCCC[C@@H](O)CC(=O)[O-]; InChIKey QNQSVWWSUQHSNQ-MRXNPFEDSA-M; synonyms (3R)-3-hydroxy-15-methylhexanoic acid; MetaCyc CPD-24271